MNXR110151: R06331

Reaction: gibberellin A19 = gibberellin A24
Not balanced or not checked.

The same reaction in each source database:
- KEGG R06331: Gibberellin A24 <=> Gibberellin A19
- ModelSEED rxn04204 (R06331): Gibberellin A24 = Gibberellin 19
